Curated chemical-gene interactions, Comparative Toxicogenomics Database (part 25 of 27)
Organism: Mus musculus

- [the compound deficiency co-treated with Choline deficiency co-treated with Folic Acid deficiency] results in increased methylation of TRMT1 gene (PMID 20938992)
- [the compound deficiency co-treated with Choline deficiency co-treated with Folic Acid deficiency] results in increased methylation of TRMT12 gene (PMID 20938992)
- [the compound deficiency co-treated with Choline deficiency co-treated with Folic Acid deficiency] results in increased methylation of TRMT2A gene (PMID 20938992)
- [the compound deficiency co-treated with Choline deficiency co-treated with Folic Acid deficiency] results in decreased methylation of TRMT5 gene (PMID 20938992)
- [the compound deficiency co-treated with Choline deficiency co-treated with Folic Acid deficiency] results in increased expression of TRO mRNA (PMID 20938992)
- [the compound deficiency co-treated with Choline deficiency co-treated with Folic Acid deficiency] results in decreased methylation of TRP53I11 gene (PMID 20938992)
- [the compound deficiency co-treated with Choline deficiency co-treated with Folic Acid deficiency] results in decreased methylation of TRPC4AP gene (PMID 20938992)
- [Choline deficiency co-treated with Folic Acid deficiency co-treated with the compound deficiency] results in increased expression of TRPM4 mRNA (PMID 29127188)
- [the compound deficiency co-treated with Choline deficiency co-treated with Folic Acid deficiency] results in increased expression of TRPM4 mRNA (PMID 20938992)
- [the compound deficiency co-treated with Choline deficiency co-treated with Folic Acid deficiency] results in increased expression of TRPS1 mRNA (PMID 20938992)
- [the compound deficiency co-treated with Choline deficiency co-treated with Folic Acid deficiency] results in increased expression of TRPV2 mRNA (PMID 20938992)
- [the compound deficiency co-treated with Choline deficiency co-treated with Folic Acid deficiency] results in increased expression of TRPV4 mRNA (PMID 20938992)
- [the compound deficiency co-treated with Choline deficiency co-treated with Folic Acid deficiency] results in increased methylation of TSC22D1 gene (PMID 20938992)
- [the compound deficiency co-treated with Choline deficiency co-treated with Folic Acid deficiency] results in increased methylation of TSGA10 gene (PMID 20938992)
- [the compound deficiency co-treated with Choline deficiency co-treated with Folic Acid deficiency] results in decreased expression of TSHZ1 mRNA (PMID 20938992)
- [the compound deficiency co-treated with Choline deficiency co-treated with Folic Acid deficiency] results in increased expression of TSHZ3 mRNA (PMID 20938992)
- [the compound deficiency co-treated with Choline deficiency co-treated with Folic Acid deficiency] results in increased methylation of TSHZ3 gene (PMID 20938992)
- [the compound deficiency co-treated with Choline deficiency co-treated with Folic Acid deficiency] results in increased methylation of TSNAX gene (PMID 20938992)
- [the compound deficiency co-treated with Choline deficiency co-treated with Folic Acid deficiency] results in increased expression of TSPAN13 mRNA (PMID 20938992)
- [the compound deficiency co-treated with Choline deficiency co-treated with Folic Acid deficiency] results in decreased methylation of TSPAN14 gene (PMID 20938992)
- [the compound deficiency co-treated with Choline deficiency co-treated with Folic Acid deficiency] results in increased methylation of TSPAN17 gene (PMID 20938992)
- [the compound deficiency co-treated with Choline deficiency co-treated with Folic Acid deficiency] results in increased expression of TSPAN3 mRNA (PMID 20938992)
- [the compound deficiency co-treated with Choline deficiency co-treated with Folic Acid deficiency] results in increased expression of TSPAN32 mRNA (PMID 20938992)
- [the compound deficiency co-treated with Choline deficiency co-treated with Folic Acid deficiency] results in decreased methylation of and results in increased expression of TSPAN5 (PMID 20938992)
- [the compound deficiency co-treated with Choline deficiency co-treated with Folic Acid deficiency] results in decreased methylation of TSPAN5 gene (PMID 20938992)
- [the compound deficiency co-treated with Choline deficiency co-treated with Folic Acid deficiency] results in increased expression of TSPAN5 mRNA (PMID 20938992)
- [the compound deficiency co-treated with Choline deficiency co-treated with Folic Acid deficiency] results in increased expression of TSPAN6 mRNA (PMID 20938992)
- [the compound deficiency co-treated with Choline deficiency co-treated with Folic Acid deficiency] results in increased expression of TSPAN8 mRNA (PMID 20938992)
- [the compound deficiency co-treated with Choline deficiency co-treated with Folic Acid deficiency] results in decreased methylation of TSPYL1 gene (PMID 20938992)
- [the compound deficiency co-treated with Choline deficiency co-treated with Folic Acid deficiency] results in increased expression of TSPYL3 mRNA (PMID 20938992)
- [the compound deficiency co-treated with Choline deficiency co-treated with Folic Acid deficiency] results in increased methylation of TSPYL4 gene (PMID 20938992)
- [the compound deficiency co-treated with Choline deficiency co-treated with Folic Acid deficiency] results in decreased expression of TSSK5 mRNA (PMID 20938992)
- [the compound deficiency co-treated with Choline deficiency co-treated with Folic Acid deficiency] results in increased methylation of and results in decreased expression of TSSK5 (PMID 20938992)
- [the compound deficiency co-treated with Choline deficiency co-treated with Folic Acid deficiency] results in increased methylation of TSSK5 gene (PMID 20938992)
- [the compound deficiency co-treated with Choline deficiency co-treated with Folic Acid deficiency] results in increased methylation of TSSK6 gene (PMID 20938992)
- [the compound deficiency co-treated with Choline deficiency co-treated with Folic Acid deficiency] results in increased expression of TTC12 mRNA (PMID 20938992)
- [the compound deficiency co-treated with Choline deficiency co-treated with Folic Acid deficiency] results in increased methylation of TTC21A gene (PMID 20938992)
- [the compound deficiency co-treated with Choline deficiency co-treated with Folic Acid deficiency] results in decreased methylation of TTC21B gene (PMID 20938992)
- [the compound deficiency co-treated with Choline deficiency co-treated with Folic Acid deficiency] results in increased methylation of TTC22 gene (PMID 20938992)
- [the compound deficiency co-treated with Choline deficiency co-treated with Folic Acid deficiency] results in decreased methylation of TTC34 gene (PMID 20938992)
- [the compound deficiency co-treated with Choline deficiency co-treated with Folic Acid deficiency] results in increased expression of TTF2 mRNA (PMID 20938992)
- [the compound deficiency co-treated with Choline deficiency co-treated with Folic Acid deficiency] results in decreased methylation of TTK gene (PMID 20938992)
- [the compound deficiency co-treated with Choline deficiency co-treated with Folic Acid deficiency] results in increased expression of TTLL3 mRNA (PMID 20938992)
- [the compound deficiency co-treated with Choline deficiency co-treated with Folic Acid deficiency] results in increased expression of TUBA1A mRNA (PMID 20938992)
- [the compound deficiency co-treated with Choline deficiency co-treated with Folic Acid deficiency] results in increased expression of TUBA3A mRNA (PMID 20938992)
- [the compound deficiency co-treated with Choline deficiency co-treated with Folic Acid deficiency] results in decreased methylation of TUBA4A gene (PMID 20938992)
- [the compound deficiency co-treated with Choline deficiency co-treated with Folic Acid deficiency] results in increased expression of TUBA8 mRNA (PMID 20938992)
- [the compound deficiency co-treated with Choline deficiency co-treated with Folic Acid deficiency] results in increased expression of TUBB2A mRNA (PMID 20938992)
- [the compound deficiency co-treated with Choline deficiency co-treated with Folic Acid deficiency] results in increased expression of TUBB6 mRNA (PMID 20938992)
- [the compound deficiency co-treated with Choline deficiency co-treated with Folic Acid deficiency] results in increased expression of TUBG2 mRNA (PMID 20938992)
- [the compound deficiency co-treated with Choline deficiency co-treated with Folic Acid deficiency] results in decreased methylation of TUBGCP3 gene (PMID 20938992)
- [the compound deficiency co-treated with Choline deficiency co-treated with Folic Acid deficiency] results in increased methylation of TUBGCP5 gene (PMID 20938992)
- [the compound deficiency co-treated with Choline deficiency co-treated with Folic Acid deficiency] results in decreased methylation of TULP1 gene (PMID 20938992)
- [the compound deficiency co-treated with Choline deficiency co-treated with Folic Acid deficiency] results in decreased methylation of TUSC3 gene (PMID 20938992)
- [the compound deficiency co-treated with Choline deficiency co-treated with Folic Acid deficiency] results in decreased methylation of TUT4 gene (PMID 20938992)
- [the compound deficiency co-treated with Choline deficiency co-treated with Folic Acid deficiency] results in decreased methylation of TWF1 gene (PMID 20938992)
- [the compound deficiency co-treated with Choline deficiency co-treated with Folic Acid deficiency] results in increased expression of TWF2 mRNA (PMID 20938992)
- [the compound deficiency co-treated with Choline deficiency co-treated with Folic Acid deficiency] results in decreased methylation of TWIST1 gene (PMID 20938992)
- [the compound deficiency co-treated with Choline deficiency co-treated with Folic Acid deficiency] results in increased methylation of TWIST2 gene (PMID 20938992)
- [the compound deficiency co-treated with Choline deficiency co-treated with Folic Acid deficiency] results in increased methylation of and results in decreased expression of TXNDC9 (PMID 20938992)
- [the compound deficiency co-treated with Choline deficiency co-treated with Folic Acid deficiency] results in increased methylation of TXNDC9 gene (PMID 20938992)
- [the compound deficiency co-treated with Choline deficiency co-treated with Folic Acid deficiency] results in decreased methylation of TXNL1 gene (PMID 20938992)
- [the compound deficiency co-treated with Choline deficiency co-treated with Folic Acid deficiency] results in decreased methylation of TXNRD3 gene (PMID 20938992)
- [the compound deficiency co-treated with Choline deficiency co-treated with Folic Acid deficiency] results in increased expression of TYROBP mRNA (PMID 20938992)
- [the compound deficiency co-treated with Choline deficiency co-treated with Folic Acid deficiency] results in increased methylation of U2AF2 gene (PMID 20938992)
- [the compound deficiency co-treated with Choline deficiency co-treated with Folic Acid deficiency] results in increased expression of UAP1L1 mRNA (PMID 20938992)
- [the compound deficiency co-treated with Choline deficiency co-treated with Folic Acid deficiency] results in increased methylation of UBA2 gene (PMID 20938992)
- [the compound deficiency co-treated with Choline deficiency co-treated with Folic Acid deficiency] results in increased expression of UBD mRNA (PMID 20938992)
- [the compound deficiency co-treated with Choline deficiency co-treated with Folic Acid deficiency] results in increased methylation of UBE2A gene (PMID 20938992)
- [the compound deficiency co-treated with Choline deficiency co-treated with Folic Acid deficiency] results in decreased methylation of UBE2B gene (PMID 20938992)
- [the compound deficiency co-treated with Choline deficiency co-treated with Folic Acid deficiency] results in increased expression of UBE2C mRNA (PMID 20938992)
- [the compound deficiency co-treated with Choline deficiency co-treated with Folic Acid deficiency] results in decreased methylation of UBE2E2 gene (PMID 20938992)
- [the compound deficiency co-treated with Choline deficiency co-treated with Folic Acid deficiency] results in decreased methylation of UBE2G1 gene (PMID 20938992)
- [the compound deficiency co-treated with Choline deficiency co-treated with Folic Acid deficiency] results in decreased expression of UBE2H mRNA (PMID 20938992)
- [the compound deficiency co-treated with Choline deficiency co-treated with Folic Acid deficiency] results in decreased methylation of UBE2Q1 gene (PMID 20938992)
- [the compound deficiency co-treated with Choline deficiency co-treated with Folic Acid deficiency] results in decreased methylation of UBE2S gene (PMID 20938992)
- [the compound deficiency co-treated with Choline deficiency co-treated with Folic Acid deficiency] results in increased expression of UBE2T mRNA (PMID 20938992)
- [the compound deficiency co-treated with Choline deficiency co-treated with Folic Acid deficiency] results in decreased methylation of UBE4B gene (PMID 20938992)
- [the compound deficiency co-treated with Choline deficiency co-treated with Folic Acid deficiency] results in decreased methylation of UBFD1 gene (PMID 20938992)
- [the compound deficiency co-treated with Choline deficiency co-treated with Folic Acid deficiency] results in decreased methylation of UBOX5 gene (PMID 20938992)
- [the compound deficiency co-treated with Choline deficiency co-treated with Folic Acid deficiency] results in decreased methylation of UBR1 gene (PMID 20938992)
- [the compound deficiency co-treated with Choline deficiency co-treated with Folic Acid deficiency] results in decreased methylation of UBR2 gene (PMID 20938992)
- [the compound deficiency co-treated with Choline deficiency co-treated with Folic Acid deficiency] results in increased expression of UCHL1 mRNA (PMID 20938992)
- [the compound deficiency co-treated with Choline deficiency co-treated with Folic Acid deficiency] results in increased expression of UCP2 mRNA (PMID 20938992)
- [the compound deficiency co-treated with Choline deficiency co-treated with Folic Acid deficiency] results in increased methylation of UGGT2 gene (PMID 20938992)
- [the compound deficiency co-treated with Choline deficiency co-treated with Folic Acid deficiency] results in decreased expression of UGT1A6B mRNA (PMID 20938992)
- [the compound deficiency co-treated with Choline deficiency co-treated with Folic Acid deficiency] results in increased expression of UHRF1 mRNA (PMID 20938992)
- [the compound deficiency co-treated with Choline deficiency co-treated with Folic Acid deficiency] results in increased methylation of UHRF1 gene (PMID 20938992)
- [the compound co-treated with Choline co-treated with Folic Acid co-treated with Betaine co-treated with Vitamin B 12 co-treated with Zinc] results in decreased expression of ULK1 mRNA (PMID 33549593)
- [the compound deficiency co-treated with Choline deficiency co-treated with Folic Acid deficiency] results in increased expression of UNC13A mRNA (PMID 20938992)
- [the compound deficiency co-treated with Choline deficiency co-treated with Folic Acid deficiency] results in increased expression of UNC13B mRNA (PMID 20938992)
- [the compound deficiency co-treated with Choline deficiency co-treated with Folic Acid deficiency] results in increased expression of UNC5B mRNA (PMID 20938992)
- [the compound deficiency co-treated with Choline deficiency co-treated with Folic Acid deficiency] results in decreased methylation of UNCX gene (PMID 20938992)
- [the compound deficiency co-treated with Choline deficiency co-treated with Folic Acid deficiency] results in increased expression of UNG mRNA (PMID 22872676)
- [the compound deficiency co-treated with Choline deficiency co-treated with Folic Acid deficiency] results in decreased methylation of UPF1 gene (PMID 20938992)
- [the compound deficiency co-treated with Choline deficiency co-treated with Folic Acid deficiency] results in decreased methylation of UQCRFS1 gene (PMID 20938992)
- [the compound deficiency co-treated with Choline deficiency co-treated with Folic Acid deficiency] results in decreased methylation of USF2 gene (PMID 20938992)
- [the compound deficiency co-treated with Choline deficiency co-treated with Folic Acid deficiency] results in increased methylation of USP10 gene (PMID 20938992)
- [the compound deficiency co-treated with Choline deficiency co-treated with Folic Acid deficiency] results in decreased expression of USP15 mRNA (PMID 20938992)
- [the compound co-treated with Choline co-treated with Folic Acid co-treated with Betaine co-treated with Vitamin B 12 co-treated with Zinc] results in increased expression of USP2 mRNA (PMID 33549593)
- [the compound deficiency co-treated with Choline deficiency co-treated with Folic Acid deficiency] results in decreased expression of USP2 mRNA (PMID 20938992)
- [the compound deficiency co-treated with Choline deficiency co-treated with Folic Acid deficiency] results in increased methylation of USP21 gene (PMID 20938992)
- [the compound deficiency co-treated with Choline deficiency co-treated with Folic Acid deficiency] results in increased methylation of USP3 gene (PMID 20938992)
- [the compound deficiency co-treated with Choline deficiency co-treated with Folic Acid deficiency] results in decreased methylation of USP38 gene (PMID 20938992)
- [the compound deficiency co-treated with Choline deficiency co-treated with Folic Acid deficiency] results in decreased methylation of USP43 gene (PMID 20938992)
- [the compound deficiency co-treated with Choline deficiency co-treated with Folic Acid deficiency] results in decreased expression of USP45 mRNA (PMID 20938992)
- [the compound deficiency co-treated with Choline deficiency co-treated with Folic Acid deficiency] results in decreased methylation of USP53 gene (PMID 20938992)
- [the compound deficiency co-treated with Choline deficiency co-treated with Folic Acid deficiency] results in decreased methylation of USP8 gene (PMID 20938992)
- [the compound deficiency co-treated with Choline deficiency co-treated with Folic Acid deficiency] results in decreased methylation of USPL1 gene (PMID 20938992)
- [the compound deficiency co-treated with Choline deficiency co-treated with Folic Acid deficiency] results in increased methylation of UTF1 gene (PMID 20938992)
- [the compound deficiency co-treated with Choline deficiency co-treated with Folic Acid deficiency] results in decreased methylation of UTP15 gene (PMID 20938992)
- [the compound deficiency co-treated with Choline deficiency co-treated with Folic Acid deficiency] results in increased expression of UTS2B mRNA (PMID 20938992)
- [the compound deficiency co-treated with Choline deficiency co-treated with Folic Acid deficiency] results in decreased methylation of VAMP1 gene (PMID 20938992)
- [the compound deficiency co-treated with Choline deficiency co-treated with Folic Acid deficiency] results in decreased methylation of VASP gene (PMID 20938992)
- [the compound deficiency co-treated with Choline deficiency co-treated with Folic Acid deficiency] results in increased expression of VAT1 mRNA (PMID 20938992)
- [the compound deficiency co-treated with Choline deficiency co-treated with Folic Acid deficiency] results in decreased methylation of VAV2 gene (PMID 20938992)
- [the compound deficiency co-treated with Choline deficiency co-treated with Folic Acid deficiency] results in increased methylation of VAX1 gene (PMID 20938992)
- [the compound deficiency co-treated with Choline deficiency co-treated with Folic Acid deficiency] results in decreased methylation of VAX2 gene (PMID 20938992)
- 5-(3-methoxy-5-(4-methoxystyryl)phenoxy)-2,2-dimethylpentanoic acid analog inhibits the reaction [[the compound deficiency co-treated with Choline deficiency] results in increased expression of VCAM1 mRNA] (PMID 30745416)
- 5-(3-methoxy-5-(4-methoxystyryl)phenoxy)-2,2-dimethylpentanoic acid analog inhibits the reaction [[the compound deficiency co-treated with Choline deficiency] results in increased expression of VCAM1 protein] (PMID 30745416)
- alisol B 23-acetate inhibits the reaction [[the compound deficiency co-treated with Choline deficiency] results in increased expression of VCAM1 mRNA] (PMID 27773935)
- Chenodeoxycholic Acid inhibits the reaction [[the compound deficiency co-treated with Choline deficiency] results in increased expression of VCAM1 mRNA] (PMID 27773935)
- [the compound deficiency co-treated with Choline deficiency co-treated with Folic Acid deficiency] results in increased expression of VCAM1 mRNA (PMID 20938992)
- [the compound deficiency co-treated with Choline deficiency] results in increased expression of VCAM1 mRNA (PMID 27773935, 30745416)
- [the compound deficiency co-treated with Choline deficiency] results in increased expression of VCAM1 protein (PMID 30745416)
- [the compound deficiency co-treated with Choline deficiency co-treated with Folic Acid deficiency] results in decreased methylation of VDAC1 gene (PMID 20938992)
- [the compound deficiency co-treated with Choline deficiency co-treated with Folic Acid deficiency] results in increased methylation of and results in decreased expression of VEGFA (PMID 20938992)
- [the compound deficiency co-treated with Choline deficiency co-treated with Folic Acid deficiency] results in increased methylation of VEGFA gene (PMID 20938992)
- [the compound deficiency co-treated with Choline deficiency co-treated with Folic Acid deficiency] results in decreased methylation of VEZF1 gene (PMID 20938992)
- [the compound deficiency co-treated with Choline deficiency co-treated with Folic Acid deficiency] results in decreased methylation of VGF gene (PMID 20938992)
- [the compound deficiency co-treated with Choline deficiency co-treated with Folic Acid deficiency] results in increased expression of VIL1 mRNA (PMID 20938992)
- [the compound deficiency co-treated with Choline deficiency co-treated with Folic Acid deficiency] results in increased expression of VILL mRNA (PMID 20938992)
- [the compound deficiency co-treated with Choline deficiency co-treated with Folic Acid deficiency] results in increased expression of VIM mRNA (PMID 20938992)
- [the compound deficiency co-treated with Choline deficiency co-treated with Folic Acid deficiency] results in decreased methylation of VKORC1 gene (PMID 20938992)
- [Choline deficiency co-treated with Folic Acid deficiency co-treated with the compound deficiency] results in increased expression of VLDLR mRNA (PMID 29127188)
- [the compound deficiency co-treated with Choline deficiency co-treated with Folic Acid deficiency] results in increased expression of VLDLR mRNA (PMID 20938992)
- [the compound deficiency co-treated with Choline deficiency co-treated with Folic Acid deficiency] results in increased expression of VMN2R1 mRNA (PMID 20938992)
- [the compound deficiency co-treated with Choline deficiency co-treated with Folic Acid deficiency] results in decreased methylation of VMP1 gene (PMID 20938992)
- [the compound co-treated with Choline co-treated with Folic Acid co-treated with Betaine co-treated with Vitamin B 12 co-treated with Zinc] results in decreased expression of VNN1 mRNA (PMID 33549593)
- [the compound deficiency co-treated with Choline deficiency co-treated with Folic Acid deficiency] results in decreased methylation of VPS13A gene (PMID 20938992)
- [the compound deficiency co-treated with Choline deficiency co-treated with Folic Acid deficiency] results in decreased methylation of VPS24 gene (PMID 20938992)
- [the compound deficiency co-treated with Choline deficiency co-treated with Folic Acid deficiency] results in decreased methylation of VPS26A gene (PMID 20938992)
- [the compound deficiency co-treated with Choline deficiency co-treated with Folic Acid deficiency] results in decreased methylation of VPS29 gene (PMID 20938992)
- [the compound deficiency co-treated with Choline deficiency co-treated with Folic Acid deficiency] results in increased methylation of VPS33A gene (PMID 20938992)
- [the compound deficiency co-treated with Choline deficiency co-treated with Folic Acid deficiency] results in increased expression of VPS37D mRNA (PMID 20938992)
- [the compound deficiency co-treated with Choline deficiency co-treated with Folic Acid deficiency] results in increased methylation of VPS45 gene (PMID 20938992)
- [the compound deficiency co-treated with Choline deficiency co-treated with Folic Acid deficiency] results in decreased methylation of VPS53 gene (PMID 20938992)
- [the compound deficiency co-treated with Choline deficiency co-treated with Folic Acid deficiency] results in decreased methylation of VPS8 gene (PMID 20938992)
- [the compound deficiency co-treated with Choline deficiency co-treated with Folic Acid deficiency] results in increased methylation of VTI1B gene (PMID 20938992)
- [the compound deficiency co-treated with Choline deficiency co-treated with Folic Acid deficiency] results in increased methylation of and results in decreased expression of VWA1 (PMID 20938992)
- [the compound deficiency co-treated with Choline deficiency co-treated with Folic Acid deficiency] results in increased methylation of VWA1 gene (PMID 20938992)
- [the compound deficiency co-treated with Choline deficiency co-treated with Folic Acid deficiency] results in increased expression of WAS mRNA (PMID 20938992)
- [the compound deficiency co-treated with Choline deficiency co-treated with Folic Acid deficiency] results in increased expression of WDFY1 mRNA (PMID 20938992)
- [the compound deficiency co-treated with Choline deficiency co-treated with Folic Acid deficiency] results in decreased methylation of WDFY2 gene (PMID 20938992)
- [the compound deficiency co-treated with Choline deficiency co-treated with Folic Acid deficiency] results in increased expression of WDFY4 mRNA (PMID 20938992)
- [the compound deficiency co-treated with Choline deficiency co-treated with Folic Acid deficiency] results in decreased methylation of WDR26 gene (PMID 20938992)
- [the compound deficiency co-treated with Choline deficiency co-treated with Folic Acid deficiency] results in increased expression of WDR31 mRNA (PMID 20938992)
- [the compound deficiency co-treated with Choline deficiency co-treated with Folic Acid deficiency] results in decreased methylation of WDR32 gene (PMID 20938992)
- [the compound deficiency co-treated with Choline deficiency co-treated with Folic Acid deficiency] results in decreased expression of WDR45B mRNA (PMID 20938992)
- [the compound deficiency co-treated with Choline deficiency co-treated with Folic Acid deficiency] results in increased expression of WDR5B mRNA (PMID 20938992)
- [the compound deficiency co-treated with Choline deficiency co-treated with Folic Acid deficiency] results in increased expression of WDR72 mRNA (PMID 20938992)
- [the compound deficiency co-treated with Choline deficiency co-treated with Folic Acid deficiency] results in increased methylation of WDR86 gene (PMID 20938992)
- [the compound deficiency co-treated with Choline deficiency co-treated with Folic Acid deficiency] results in increased expression of WFDC15B mRNA (PMID 20938992)
- [the compound deficiency co-treated with Choline deficiency co-treated with Folic Acid deficiency] results in increased expression of WFDC18 mRNA (PMID 20938992)
- [the compound deficiency co-treated with Choline deficiency co-treated with Folic Acid deficiency] results in increased expression of WFIKKN1 mRNA (PMID 20938992)
- [the compound deficiency co-treated with Choline deficiency co-treated with Folic Acid deficiency] results in decreased methylation of WHAMM gene (PMID 20938992)
- [the compound deficiency co-treated with Choline deficiency co-treated with Folic Acid deficiency] results in decreased methylation of WHRN gene (PMID 20938992)
- [the compound deficiency co-treated with Choline deficiency co-treated with Folic Acid deficiency] results in increased expression of WIPF1 mRNA (PMID 20938992)
- [the compound deficiency co-treated with Choline deficiency co-treated with Folic Acid deficiency] results in decreased methylation of WIPI1 gene (PMID 20938992)
- [the compound deficiency co-treated with Choline deficiency co-treated with Folic Acid deficiency] results in increased methylation of and results in decreased expression of WIPI2 (PMID 20938992)
- [the compound deficiency co-treated with Choline deficiency co-treated with Folic Acid deficiency] results in increased methylation of WIPI2 gene (PMID 20938992)
- [the compound deficiency co-treated with Choline deficiency co-treated with Folic Acid deficiency] results in increased expression of WLS mRNA (PMID 20938992)
- [the compound deficiency co-treated with Choline deficiency co-treated with Folic Acid deficiency] results in increased methylation of WNK1 gene (PMID 20938992)
- [the compound deficiency co-treated with Choline deficiency co-treated with Folic Acid deficiency] results in decreased methylation of WNK4 gene (PMID 20938992)
- [the compound deficiency co-treated with Choline deficiency co-treated with Folic Acid deficiency] results in increased expression of WNT10A mRNA (PMID 20938992)
- [the compound deficiency co-treated with Choline deficiency co-treated with Folic Acid deficiency] results in increased methylation of WNT2B gene (PMID 20938992)

Compound: Methionine (MeSH D008715)
